Compound: S,S-Dimethyl-beta-propiothetin
KEGG compound C04022
Also called: S-Dimethylsulfonium propionic acid; Dimethylsulfoniopropionate; Dimethylpropiothetin; DMPT; DMSP

## Properties
- Formula: C5H10O2S
- Exact mass: 134.0402
- Mol weight: 134.20

## Reactions
- S,S-Dimethyl-beta-propiothetin <=> Dimethyl sulfide + Acrylic acid (R02574, EC 4.4.1.3)
- S,S-Dimethyl-beta-propiothetin + Tetrahydrofolate <=> 3-(Methylthio)propanoate + 5-Methyltetrahydrofolate (R10333, EC 2.1.1.269)
- (2R)-4-(Dimethylsulfaniumyl)-2-hydroxybutanoate <=> S,S-Dimethyl-beta-propiothetin (R13447)
- 3-Dimethylsulfoniopropionaldehyde <=> S,S-Dimethyl-beta-propiothetin (R13451)
- S,S-Dimethyl-beta-propiothetin + H2O <=> Dimethyl sulfide + 3-Hydroxypropanoate (R13452)
- S,S-Dimethyl-beta-propiothetin + ATP + CoA <=> Dimethyl sulfide + Propenoyl-CoA + ADP + Orthophosphate (R13453)

## Pathways
- Sulfur metabolism (map00920)
- Metabolic pathways (map01100)
- Microbial metabolism in diverse environments (map01120)
- Sulfur cycle (map01320)

## Modules
- Dimethylsulfoniopropionate (DMSP) degradation, demethylation pathway, DMSP => methanethiol (M00990)
- Dimethylsulfoniopropionate (DMSP) degradation, cleavage pathway, DMSP => acetyl-CoA (M00991)
- Dimethylsulfoniopropionate (DMSP) degradation, cleavage pathway, DMSP => acrylate => acetyl-CoA (M00992)
- Dimethylsulfoniopropionate (DMSP) degradation, cleavage pathway, DMSP => propionyl-CoA (M00993)

## Cross-references
- CAS: 7314-30-9
- PubChem: 6728
- ChEBI: 16457
- KNApSAcK: C00001355
- J-GLOBAL: J227.511B
